MNXR145986: reaction in the MetaNetX namespace

Reaction: UMP + Undecaprenyl-diphospho-N-glycolylmuramoyl-L-alanyl-D-glutamyl-meso-2,6-diaminopimeloyl-D-alanyl-D-alanine = Undecaprenyl phosphate + UDP-N-glycolylmuramoyl-L-alanyl-D-glutamyl-meso-2,6-diaminopimeloyl-D-alanyl-D-alanine
Not balanced or not checked.

The same reaction in each source database:
- BiGG PGPPT3: UMP C9H11N2O9P + Undecaprenyl-diphospho-N-glycolylmuramoyl-L-alanyl-D-glutamyl-meso-2,6-diaminopimeloyl-D-alanyl-D-alanine = Undecaprenyl phosphate + UDP-N-glycolylmuramoyl-L-alanyl-D-glutamyl-meso-2,6-diaminopimeloyl-D-alanyl-D-alanine
